Reaction: H2O + Naphthyl-2-methylene-succinyl-CoA <-> Naphthyl-2-hydroxymethyl-succinyl CoA (SABIO-RK)
Pathways: Degradation of aromatic compounds; Microbial metabolism in diverse environments; Naphthalene degradation
KEGG Reaction: R06906